HEATR5A
Organism: Homo sapiens
Identifier: Q86XA9
Protein name: HEAT repeat-containing protein 5A

Regulation collected from pathway and interaction resources:
FOXP3 (Forkhead box protein P3) regulates transcription of HEATR5A [HTRIdb; PMID 20554955]

Intercellular roles and location: intracellular, transmembrane